PARK7 (Parkinsonism associated deglycase)
Homo sapiens, PhosphoSitePlus regulatory sites

Protein type: EC 3.4.-.-; Nuclear receptor co-regulator; Transcription regulation; Tumor suppressor
UniProt: Q99497

Modified sites with a known effect (3):
- T125 phosphorylation: GFGSKVTtHPLAKDK | domain DJ-1_PfpI | function: protein degradation; protein conformation; enzymatic activity, induced | PMID 32858971
- K130 sumoylation: VTTHPLAkDKMMNGG | domain DJ-1_PfpI | function: molecular association, regulation; intracellular localization | process: cell growth, induced; apoptosis, induced; apoptosis, inhibited; transcription, inhibited | protein binding: PIAS1 (disrupted) | PMID 11477070; 15976810; 18339323
- T154 phosphorylation: EKDGLILtSRGPGTS | domain DJ-1_PfpI | function: protein stabilization; molecular association, regulation; intracellular localization | protein binding: DJ-1 (induced) | PMID 31353306
